Complex: Glycine cleavage system complex
Organism: Escherichia coli K-12
Complex Portal accession: CPX-3949
Also called: Gycine decarboxylase complex; Glycine cleavage complex; gcvP/T/L/H complex

Multienzyme complex that catalyses the reversible oxidation of glycine, yielding carbon dioxide (CO), ammonia (NH3), 5,10-methylenetetrahydrofolate and a reduced pyridine nucleotide. The 1-carbon units thus generated are used in the synthesis of purines, histidine, thymine, pantothenate, and methionine and in the formylation of the aminoacylated initiator fMet-TRNAfMet required for translation initiation. gcvP binds the alpha-amino group of glycine through its pyridoxal phosphate cofactor; CO2 is released and the remaining methylamine moiety is transferred to the lipoamide cofactor of gcvH, which is bound to the P protein prior to decarboxylation of glycine. gcvT catalyzes the release of NH3 from the methylamine group and transfers the remaining C1 unit to tetrahydrofolate, forming 5,10-methylenetetrahydrofolate. lpdA then oxidizes the lipoic acid component of the H protein and transfers the electrons to NAD+, to form NADH .

Gene Ontology: dihydrolipoyl dehydrogenase activity (GO:0004148); aminomethyltransferase activity (GO:0004047); glycine dehydrogenase (decarboxylating) activity (GO:0004375); glycine decarboxylation via glycine cleavage system (GO:0019464); glycine cleavage complex (GO:0005960); glycine binding (GO:0016594); one-carbon metabolic process (GO:0006730)

Components:
1. FAD(3-) (CHEBI:57692)
2. pyridoxal 5'-phosphate(2-) (CHEBI:597326)
3. (R)-lipoate (CHEBI:83088)
4. gcvH (Glycine cleavage system H protein, UniProt P0A6T9)
5. lpdA (Dihydrolipoyl dehydrogenase, UniProt P0A9P0)
6. gcvT (Aminomethyltransferase, UniProt P27248)
7. gcvP (Glycine dehydrogenase (decarboxylating), UniProt P33195)

EC: 1.4.4.2, 1.8.1.4, 2.1.2.10
Evidence: biological system reconstruction evidence based on inference from background scientific knowledge used in manual assertion (ECO:0005547)